Reaction: 6beta-hydroxylithocholate + an oxidized flavin + H2O = a reduced flavin + O2 + lithocholate
Not balanced or not checked.

The same reaction in each source database:
- MetaCyc: lithocholate + a reduced [NADPH-hemoprotein reductase] + dioxygen => 6-beta-hydroxylithocholate + an oxidized [NADPH-hemoprotein reductase] + H2O

Names: lithocholate 6beta-hydroxylase
EC numbers: 1.14.14.138 (lithocholate 6beta-hydroxylase)
Source identifiers: MetaCyc 1.14.13.94-RXN
MetaNetX MNXR114935
